MNXR200366: reaction in the MetaNetX namespace

Reaction: a tRNACys + L-cysteinyl-5'-AMP = AMP + an L-cysteinyl-[tRNACys]
Not balanced or not checked.

The same reaction in each source database:
- MetaCyc RXN-23895: (L-cysteinyl)adenylate + a tRNACys => an L-cysteinyl-[tRNACys] + AMP + H+
